bifenthrin
Sus scrofa, Comparative Toxicogenomics Database, MeSH C099952

Bifenthrin results in decreased expression of mRNA:
- CCL14, CCL4, CCND1, CCNE1, CX3CL1, LEPR, RARB (PMID 33901951)

Bifenthrin results in increased phosphorylation of protein:
- EIF2S1, MAPK1, MAPK3, MAPK8, RPS6 (PMID 33901951)

Bifenthrin affects the phosphorylation of protein:
- AKT1, RPS6KB1 (PMID 33901951)

Bifenthrin results in increased expression of protein:
- DDIT3, HSPA5 (PMID 33901951)

Bifenthrin results in decreased expression of protein:
- PCNA (PMID 33901951)

Effects on cell and tissue processes:
- bifenthrin results in increased apoptotic process, in Trophoblasts, Cell Line, Transformed (PMID 33901951)
- bifenthrin results in increased apoptotic process, in Endometrium, Epithelial Cells, Cell Line, Transformed (PMID 33901951)
- bifenthrin results in decreased cell migration, in Trophoblasts, Cell Line, Transformed (PMID 33901951)
- bifenthrin results in decreased cell population proliferation, in Trophoblasts, Cell Line, Transformed (PMID 33901951)
- bifenthrin results in decreased cell population proliferation, in Endometrium, Epithelial Cells, Cell Line, Transformed (PMID 33901951)
- bifenthrin results in decreased cell population proliferation, in Trophoblasts, Cell Line, Transformed, Spheroids, Cellular (PMID 33901951)
- bifenthrin results in decreased cellular metabolic process, in Trophoblasts, Cell Line, Transformed (PMID 33901951)
- bifenthrin results in decreased cellular metabolic process, in Endometrium, Epithelial Cells, Cell Line, Transformed (PMID 33901951)
- bifenthrin results in decreased cellular metabolic process, in Endometrium, Epithelial Cells, Cell Line, Transformed, Spheroids, Cellular (PMID 33901951)
- bifenthrin affects lipid catabolic process, in Trophoblasts, Cell Line, Transformed (PMID 33901951)
- bifenthrin affects lipid catabolic process, in Endometrium, Epithelial Cells, Cell Line, Transformed (PMID 33901951)
- [bifenthrin affects lipid catabolic process] which results in increased abundance of Lipid Peroxides, in Trophoblasts, Cell Line, Transformed (PMID 33901951)
- [bifenthrin affects lipid catabolic process] which results in increased abundance of Lipid Peroxides, in Endometrium, Epithelial Cells, Cell Line, Transformed (PMID 33901951)
- bifenthrin results in increased mitochondrial depolarization, in Trophoblasts, Cell Line, Transformed, Mitochondria (PMID 33901951)
- bifenthrin results in increased mitochondrial depolarization, in Endometrium, Epithelial Cells, Cell Line, Transformed, Mitochondria (PMID 33901951)
- bifenthrin affects mitotic cell cycle process, in Trophoblasts, Cell Line, Transformed (PMID 33901951)
- bifenthrin affects mitotic cell cycle process, in Endometrium, Epithelial Cells, Cell Line, Transformed (PMID 33901951)
- [bifenthrin affects mitotic cell cycle process] which results in decreased mitotic S phase, in Trophoblasts, Cell Line, Transformed (PMID 33901951)
- [bifenthrin affects mitotic cell cycle process] which results in decreased mitotic S phase, in Endometrium, Epithelial Cells, Cell Line, Transformed (PMID 33901951)
- bifenthrin results in increased positive regulation of cytosolic calcium ion concentration, in Endometrium, Epithelial Cells, Cell Line, Transformed, Cytosol (PMID 33901951)
- bifenthrin results in increased positive regulation of mitochondrial calcium ion concentration, in Trophoblasts, Cell Line, Transformed, Mitochondria (PMID 33901951)
- bifenthrin results in increased positive regulation of mitochondrial calcium ion concentration, in Endometrium, Epithelial Cells, Cell Line, Transformed, Mitochondria (PMID 33901951)
- Acetylcysteine inhibits the reaction [[bifenthrin affects reactive oxygen species metabolic process] which results in increased abundance of Reactive Oxygen Species], in Trophoblasts, Cell Line, Transformed, Intracellular Space (PMID 33901951)
- Acetylcysteine inhibits the reaction [[bifenthrin affects reactive oxygen species metabolic process] which results in increased abundance of Reactive Oxygen Species], in Endometrium, Epithelial Cells, Cell Line, Transformed, Intracellular Space (PMID 33901951)
- bifenthrin affects reactive oxygen species metabolic process, in Trophoblasts, Cell Line, Transformed, Intracellular Space (PMID 33901951)
- bifenthrin affects reactive oxygen species metabolic process, in Endometrium, Epithelial Cells, Cell Line, Transformed, Intracellular Space (PMID 33901951)
- [bifenthrin affects reactive oxygen species metabolic process] which results in increased abundance of Reactive Oxygen Species, in Trophoblasts, Cell Line, Transformed, Intracellular Space (PMID 33901951)
- [bifenthrin affects reactive oxygen species metabolic process] which results in increased abundance of Reactive Oxygen Species, in Endometrium, Epithelial Cells, Cell Line, Transformed, Intracellular Space (PMID 33901951)
